# ABF1 regulon (part 2 of 3)

Organism: Arabidopsis thaliana
Source: PlantRegMap

- AT3G15356, Legume lectin family protein: ChIP-seq (seedling)
- IAA19 (AT3G15540), indole-3-acetic acid inducible 19: ChIP-seq (seedling)
- UVR3 (AT3G15620), DNA photolyase family protein: ChIP-seq (seedling)
- AT3G15640, Rubredoxin-like superfamily protein: ChIP-seq (seedling)
- AT3G15980, Coatomer, beta' subunit: ChIP-seq (seedling)
- RALF23 (AT3G16570), rapid alkalinization factor 23: ChIP-seq (seedling)
- AT3G16990, heme oxygenase-like, multi-helical: ChIP-seq (seedling)
- UBC32 (AT3G17000), ubiquitin-conjugating enzyme 32: ChIP-seq (seedling)
- GAD5 (AT3G17760), glutamate decarboxylase 5: ChIP-seq (seedling)
- HON4 (AT3G18035), winged-helix DNA-binding transcription factor family protein: ChIP-seq (seedling)
- AT3G18230, Octicosapeptide/Phox/Bem1p family protein: ChIP-seq (seedling)
- AT3G18360, VQ motif-containing protein: ChIP-seq (seedling)
- AT3G18362, ncRNA: ChIP-seq (seedling)
- MKS1 (AT3G18690), MAP kinase substrate 1: ChIP-seq (seedling)
- LPAT5 (AT3G18850), lysophosphatidyl acyltransferase 5: ChIP-seq (seedling)
- AT3G18860, transducin family protein / WD-40 repeat family protein: ChIP-seq (seedling)
- ABF4 (AT3G19290), ABRE binding factor 4: ChIP-seq (seedling)
- AT3G19790, uncharacterized protein: ChIP-seq (seedling)
- BBX32 (AT3G21150), B-box 32: ChIP-seq (seedling)
- MKK5 (AT3G21220), MAP kinase kinase 5: ChIP-seq (seedling)
- ABCC8 (AT3G21250), multidrug resistance-associated protein 6: ChIP-seq (seedling)
- AHP1 (AT3G21510), histidine-containing phosphotransmitter 1: ChIP-seq (seedling)
- AT3G21600, Senescence/dehydration-associated protein-like protein: ChIP-seq (seedling)
- ICL (AT3G21720), isocitrate lyase: ChIP-seq (seedling)
- AT3G21781, ncRNA: ChIP-seq (seedling)
- BBX31 (AT3G21890), B-box type zinc finger family protein: ChIP-seq (seedling)
- AOX1A (AT3G22370), alternative oxidase 1A: ChIP-seq (seedling)
- AT3G22570, Bifunctional inhibitor/lipid-transfer protein/seed storage 2S albumin superfamily protein: ChIP-seq (seedling)
- DMC1 (AT3G22880), DNA repair (Rad51) family protein: ChIP-seq (seedling)
- FIB4 (AT3G23400), Plastid-lipid associated protein PAP / fibrillin family protein: ChIP-seq (seedling)
- FAO3 (AT3G23410), fatty alcohol oxidase 3: ChIP-seq (seedling)
- EDA6 (AT3G23440), embryo sac development arrest 6: ChIP-seq (seedling)
- GFAT (AT3G24090), putative glucosamine-fructose-6-phosphate aminotransferase: ChIP-seq (seedling)
- GR1 (AT3G24170), glutathione-disulfide reductase: ChIP-seq (seedling)
- AT3G24240, Leucine-rich repeat receptor-like protein kinase family protein: ChIP-seq (seedling)
- AT3G24480, Leucine-rich repeat (LRR) family protein: ChIP-seq (seedling)
- AGC2-1 (AT3G25250), AGC (cAMP-dependent, cGMP-dependent and protein kinase C) kinase family protein: ChIP-seq (seedling)
- AT3G26580, Tetratricopeptide repeat (TPR)-like superfamily protein: ChIP-seq (seedling)
- AT3G26730, RING/U-box superfamily protein: ChIP-seq (seedling)
- AT3G27360, Histone superfamily protein: ChIP-seq (seedling)
- SDH2-1 (AT3G27380), succinate dehydrogenase 2-1: ChIP-seq (seedling)
- AT3G27415, uncharacterized protein: ChIP-seq (seedling)
- UKL5 (AT3G27440), uridine kinase-like 5: ChIP-seq (seedling)
- RPL12-C (AT3G27850), ribosomal protein L12-C: ChIP-seq (seedling)
- DAYSLEEPER (AT3G42170), BED zinc finger and hAT dimerization domain-containing protein DAYSLEEPER: ChIP-seq (seedling)
- AT3G43110, uncharacterized protein: ChIP-seq (seedling)
- TES (AT3G43210), ATP binding microtubule motor family protein: ChIP-seq (seedling)
- AT3G43430, RING/U-box superfamily protein: ChIP-seq (seedling)
- FAMT (AT3G44860), farnesoic acid carboxyl-O-methyltransferase: ChIP-seq (seedling)
- AT3G45210, transcription initiation factor TFIID subunit (Protein of unknown function, DUF584): ChIP-seq (seedling)
- AT3G45230, hydroxyproline-rich glycoprotein family protein: ChIP-seq (seedling)
- HTB9 (AT3G45980), Histone superfamily protein: ChIP-seq (seedling)
- ADF2 (AT3G46000), actin depolymerizing factor 2: ChIP-seq (seedling)
- HTB11 (AT3G46030), Histone superfamily protein: ChIP-seq (seedling)
- RPS15AD (AT3G46040), ribosomal protein S15A D: ChIP-seq (seedling)
- SOS5 (AT3G46550), Fasciclin-like arabinogalactan family protein: ChIP-seq (seedling)
- AT3G46690, UDP-Glycosyltransferase superfamily protein: ChIP-seq (seedling)
- PTAC16 (AT3G46780), plastid transcriptionally active 16: ChIP-seq (seedling)
- PLC9 (AT3G47220), phosphatidylinositol-speciwc phospholipase C9: ChIP-seq (seedling)
- AT3G48020, uncharacterized protein: ChIP-seq (seedling)
- EDS1 (AT3G48090), alpha/beta-Hydrolases superfamily protein: ChIP-seq (seedling)
- AT3G48275, tRNA-Thr: ChIP-seq (seedling)
- PIMT1 (AT3G48330), protein-l-isoaspartate methyltransferase 1: ChIP-seq (seedling)
- CXE12 (AT3G48690), alpha/beta-Hydrolases superfamily protein: ChIP-seq (seedling)
- AT3G49140, Pentatricopeptide repeat (PPR) superfamily protein: ChIP-seq (seedling)
- AT3G49270, extensin-like protein: ChIP-seq (seedling)
- AT3G49890, uncharacterized protein: ChIP-seq (seedling)
- AT3G50140, transmembrane protein, putative (DUF247): ChIP-seq (seedling)
- AT3G50685, anti-muellerian hormone type-2 receptor: ChIP-seq (seedling)
- AT3G50790, esterase/lipase/thioesterase family protein: ChIP-seq (seedling)
- PSBO2 (AT3G50820), photosystem II subunit O-2: ChIP-seq (seedling)
- AT3G50825, ncRNA: ChIP-seq (seedling)
- STY1 (AT3G51060), Lateral root primordium (LRP) protein-like protein: ChIP-seq (seedling)
- AT3G51130, uncharacterized protein: ChIP-seq (seedling)
- AT3G51171, F-box and associated interaction domains-containing protein: ChIP-seq (seedling)
- AT3G51330, Eukaryotic aspartyl protease family protein: ChIP-seq (seedling)
- AT3G51930, Transducin/WD40 repeat-like superfamily protein: ChIP-seq (seedling)
- AT3G52480, uncharacterized protein: ChIP-seq (seedling)
- MDAR1 (AT3G52880), monodehydroascorbate reductase 1: ChIP-seq (seedling)
- AT3G53040, late embryogenesis abundant protein, putative / LEA protein: ChIP-seq (seedling)
- UGT73D1 (AT3G53150), UDP-glucosyl transferase 73D1: ChIP-seq (seedling)
- AT3G53380, Concanavalin A-like lectin protein kinase family protein: ChIP-seq (seedling)
- ABCG37 (AT3G53480), pleiotropic drug resistance 9: ChIP-seq (seedling)
- AKR4C11 (AT3G53880), NAD(P)-linked oxidoreductase superfamily protein: ChIP-seq (seedling)
- AT3G54130, Josephin family protein: ChIP-seq (seedling)
- AT3G54460, SNF2 domain-containing protein / helicase domain-containing protein / F-box family protein: ChIP-seq (seedling)
- DJ1F (AT3G54600), Class I glutamine amidotransferase-like superfamily protein: ChIP-seq (seedling)
- BZIP25 (AT3G54620), basic leucine zipper 25: ChIP-seq (seedling)
- AT3G54625, ncRNA: ChIP-seq (seedling)
- CDT1B (AT3G54710), CDT1-like protein B: ChIP-seq (seedling)
- AT3G55640, Mitochondrial substrate carrier family protein: ChIP-seq (seedling)
- ROPGEF6 (AT3G55660), ROP (rho of plants) guanine nucleotide exchange factor 6: ChIP-seq (seedling)
- AT3G55700, UDP-Glycosyltransferase superfamily protein: ChIP-seq (seedling)
- AT3G55780, Glycosyl hydrolase superfamily protein: ChIP-seq (seedling)
- AT3G56080, S-adenosyl-L-methionine-dependent methyltransferases superfamily protein: ChIP-seq (seedling)
- AT3G56290, potassium transporter: ChIP-seq (seedling)
- AT3G56310, Melibiase family protein: ChIP-seq (seedling)
- WRKY70 (AT3G56400), WRKY DNA-binding protein 70: ChIP-seq (seedling)
- HIT3 (AT3G56490), HIS triad family protein 3: ChIP-seq (seedling)
- PDCB5 (AT3G58100), plasmodesmata callose-binding protein 5: ChIP-seq (seedling)
- AT3G58180, ARM repeat superfamily protein: ChIP-seq (seedling)
- AT3G58540, uncharacterized protein: ChIP-seq (seedling)
- AT3G58610, ketol-acid reductoisomerase: ChIP-seq (seedling)
- GAUT15 (AT3G58790), galacturonosyltransferase 15: ChIP-seq (seedling)
- AT3G59130, Cysteine/Histidine-rich C1 domain family protein: ChIP-seq (seedling)
- UTR6 (AT3G59360), UDP-galactose transporter 6: ChIP-seq (seedling)
- AT3G59870, uncharacterized protein: ChIP-seq (seedling)
- AT3G59923, tRNA-Val: ChIP-seq (seedling)
- AT3G60897: ChIP-seq (seedling)
- AT3G60980, Tetratricopeptide repeat (TPR)-like superfamily protein: ChIP-seq (seedling)
- NTMC2T4 (AT3G61050), Calcium-dependent lipid-binding (CaLB domain) family protein: ChIP-seq (seedling)
- AT3G61550, RING/U-box superfamily protein: ChIP-seq (seedling)
- AGP20 (AT3G61640), arabinogalactan protein 20: ChIP-seq (seedling)
- IAA30 (AT3G62100), indole-3-acetic acid inducible 30: ChIP-seq (seedling)
- AT3G62360, Carbohydrate-binding-like fold: ChIP-seq (seedling)
- AT3G62370, heme binding protein: ChIP-seq (seedling)
- AT3G62380, F-box/associated interaction domain protein: ChIP-seq (seedling)
- CP12-2 (AT3G62410), CP12 domain-containing protein 2: ChIP-seq (seedling)
- SAF1 (AT3G62440), F-box/RNI-like superfamily protein: ChIP-seq (seedling)
- AT3G62450, DNA mismatch repair protein: ChIP-seq (seedling)
- MBD4 (AT3G63030), methyl-CPG-binding domain 4: ChIP-seq (seedling)
- BIL4 (AT3G63310), Bax inhibitor-1 family protein: ChIP-seq (seedling)
- AT3G63460, transducin family protein / WD-40 repeat family protein: ChIP-seq (seedling)
- TTA2 (AT3G63500), fibronectin type III domain protein (DUF1423): ChIP-seq (seedling)
- AT3G63510, FMN-linked oxidoreductases superfamily protein: ChIP-seq (seedling)
- BRCA2(IV) (AT4G00020), BREAST CANCER 2 like 2A: ChIP-seq (seedling)
- GPAT8 (AT4G00400), glycerol-3-phosphate acyltransferase 8: ChIP-seq (seedling)
- AT4G00893, F-box/kelch-repeat protein: ChIP-seq (seedling)
- AT4G00895, ATPase, F1 complex, OSCP/delta subunit protein: ChIP-seq (seedling)
- AT4G01280, Homeodomain-like superfamily protein: ChIP-seq (seedling)
- AT4G01590, DNA-directed RNA polymerase III subunit: ChIP-seq (seedling)
- AT4G01740, Cysteine/Histidine-rich C1 domain family protein: ChIP-seq (seedling)
- AGY1 (AT4G01800), Albino or Glassy Yellow 1: ChIP-seq (seedling)
- AT4G01870, tolB protein-like protein: ChIP-seq (seedling)
- AT4G01910, Cysteine/Histidine-rich C1 domain family protein: ChIP-seq (seedling)
- AT4G02410, Concanavalin A-like lectin protein kinase family protein: ChIP-seq (seedling)
- AT4G02540, Cysteine/Histidine-rich C1 domain family protein: ChIP-seq (seedling)
- AT4G02620, vacuolar ATPase subunit F family protein: ChIP-seq (seedling)
- AT4G02630, Protein kinase superfamily protein: ChIP-seq (seedling)
- ABP1 (AT4G02980), endoplasmic reticulum auxin binding protein 1: ChIP-seq (seedling)
- BSM (AT4G02990), Mitochondrial transcription termination factor family protein: ChIP-seq (seedling)
- AT4G03030, Galactose oxidase/kelch repeat superfamily protein: ChIP-seq (seedling)
- AT4G03100, Rho GTPase activating protein with PAK-box/P21-Rho-binding domain-containing protein: ChIP-seq (seedling)
- AT4G03820, transmembrane protein, putative (DUF3537): ChIP-seq (seedling)
- RLP46 (AT4G04220), receptor like protein 46: ChIP-seq (seedling)
- SAH7 (AT4G08685), Pollen Ole e 1 allergen and extensin family protein: ChIP-seq (seedling)
- AT4G09130, RING/U-box superfamily protein: ChIP-seq (seedling)
- FBH2 (AT4G09180), basic helix-loop-helix (bHLH) DNA-binding superfamily protein: ChIP-seq (seedling)
- AT4G09970, uncharacterized protein: ChIP-seq (seedling)
- AT4G10360, TRAM, LAG1 and CLN8 (TLC) lipid-sensing domain containing protein: ChIP-seq (seedling)
- AT4G10500, 2-oxoglutarate (2OG) and Fe(II)-dependent oxygenase superfamily protein: ChIP-seq (seedling)
- AT4G10955, alpha/beta-Hydrolases superfamily protein: ChIP-seq (seedling)
- UGE5 (AT4G10960), UDP-D-glucose/UDP-D-galactose 4-epimerase 5: ChIP-seq (seedling)
- AT4G11550, Cysteine/Histidine-rich C1 domain family protein: ChIP-seq (seedling)
- NUDX14 (AT4G11980), nudix hydrolase homolog 14: ChIP-seq (seedling)
- AT4G12000, SNARE associated Golgi protein family: ChIP-seq (seedling)
- ORP2B (AT4G12460), OSBP(oxysterol binding protein)-related protein 2B: ChIP-seq (seedling)
- AT4G12530, Bifunctional inhibitor/lipid-transfer protein/seed storage 2S albumin superfamily protein: ChIP-seq (seedling)
- AT4G12790, P-loop containing nucleoside triphosphate hydrolases superfamily protein: ChIP-seq (seedling)
- scpl20 (AT4G12910), serine carboxypeptidase-like 20: ChIP-seq (seedling)
- AT4G13010, Oxidoreductase, zinc-binding dehydrogenase family protein: ChIP-seq (seedling)
- AT4G13400, 2-oxoglutarate (2OG) and Fe(II)-dependent oxygenase superfamily protein: ChIP-seq (seedling)
- PRR2 (AT4G13660), pinoresinol reductase 2: ChIP-seq (seedling)
- GR-RBP2 (AT4G13850), glycine-rich RNA-binding protein 2: ChIP-seq (seedling)
- SBP1 (AT4G14030), S-ribonuclease binding protein 1: ChIP-seq (seedling)
- AT4G14230, CBS domain protein with a domain protein (DUF21): ChIP-seq (seedling)
- AT4G14350, AGC (cAMP-dependent, cGMP-dependent and protein kinase C) kinase family protein: ChIP-seq (seedling)
- AT4G14720, TIFY domain/Divergent CCT motif family protein: ChIP-seq (seedling)
- AT4G14746, neurogenic locus notch-like protein: ChIP-seq (seedling)
- TCX2 (AT4G14770), TESMIN/TSO1-like CXC 2: ChIP-seq (seedling)
- AT4G14805, Bifunctional inhibitor/lipid-transfer protein/seed storage 2S albumin superfamily protein: ChIP-seq (seedling)
- AT4G15240, glycosyltransferase (DUF604): ChIP-seq (seedling)
- CYP702A6 (AT4G15396), cytochrome P450, family 702, subfamily A, polypeptide 6: ChIP-seq (seedling)
- AT4G15610, Uncharacterized protein family (UPF0497): ChIP-seq (seedling)
- AT4G16190, Papain family cysteine protease: ChIP-seq (seedling)
- OPT3 (AT4G16370), oligopeptide transporter: ChIP-seq (seedling)
- AT4G17245, RING/U-box superfamily protein: ChIP-seq (seedling)
- AT4G17940, Tetratricopeptide repeat (TPR)-like superfamily protein: ChIP-seq (seedling)
- CYP707A1 (AT4G19230), cytochrome P450, family 707, subfamily A, polypeptide 1: ChIP-seq (seedling)
- AT4G19390, Uncharacterized protein family (UPF0114): ChIP-seq (seedling)
- AT4G19450, Major facilitator superfamily protein: ChIP-seq (seedling)
- AT4G20362, ncRNA: ChIP-seq (seedling)
- AT4G20860, FAD-binding Berberine family protein: ChIP-seq (seedling)
- TUB9 (AT4G20890), tubulin beta-9 chain: ChIP-seq (seedling)
- AT4G21310, transmembrane protein, putative (DUF1218): ChIP-seq (seedling)
- VAL3 (AT4G21550), VP1/ABI3-like 3: ChIP-seq (seedling)
- MIR169g (AT4G21595), ncRNA: ChIP-seq (seedling)
- AT4G21740, uncharacterized protein: ChIP-seq (seedling)
- MSRB9 (AT4G21850), methionine sulfoxide reductase B9: ChIP-seq (seedling)
- AT4G22240, Plastid-lipid associated protein PAP / fibrillin family protein: ChIP-seq (seedling)
- AT4G22350, Ubiquitin C-terminal hydrolases superfamily protein: ChIP-seq (seedling)
- AT4G22360, SWIB complex BAF60b domain-containing protein: ChIP-seq (seedling)
- AT4G22770, AT hook motif DNA-binding family protein: ChIP-seq (seedling)
- AT4G22850, SNARE associated Golgi protein family: ChIP-seq (seedling)
- CRK11 (AT4G23190), cysteine-rich RLK (RECEPTOR-like protein kinase) 11: ChIP-seq (seedling)
- EMB1290 (AT4G23250), cysteine-rich receptor-like protein kinase 17: ChIP-seq (seedling)
- CRK19 (AT4G23270), cysteine-rich RLK (RECEPTOR-like protein kinase) 19: ChIP-seq (seedling)
- AT4G23515, Toll-Interleukin-Resistance (TIR) domain family protein: ChIP-seq (seedling)
- CDPK6 (AT4G23650), calcium-dependent protein kinase 6: ChIP-seq (seedling)
- SHD (AT4G24190), Chaperone protein htpG family protein: ChIP-seq (seedling)
- GH9A3 (AT4G24260), glycosyl hydrolase 9A3: ChIP-seq (seedling)
- AT4G24370, uncharacterized protein: ChIP-seq (seedling)
- AT4G24380, dihydrofolate reductase: ChIP-seq (seedling)
- AT4G24590, RING finger protein: ChIP-seq (seedling)
- AT4G24700, uncharacterized protein: ChIP-seq (seedling)
- AT4G24805, S-adenosyl-L-methionine-dependent methyltransferases superfamily protein: ChIP-seq (seedling)
- AMY1 (AT4G25000), alpha-amylase-like protein: ChIP-seq (seedling)
- QWRF7 (AT4G25190), QWRF motif protein (DUF566): ChIP-seq (seedling)
- TBL18 (AT4G25360), TRICHOME BIREFRINGENCE-LIKE 18: ChIP-seq (seedling)
- CBF2 (AT4G25470), C-repeat/DRE binding factor 2: ChIP-seq (seedling)
- CBL3 (AT4G26570), calcineurin B-like 3: ChIP-seq (seedling)
- AT4G27020, inositol-1,4,5-trisphosphate 5-phosphatase: ChIP-seq (seedling)
- FADA (AT4G27030), fatty acid desaturase A: ChIP-seq (seedling)
- AT4G27850, Glycine-rich protein family: ChIP-seq (seedling)
- AT4G27880, Protein with RING/U-box and TRAF-like domain: ChIP-seq (seedling)
- AT4G28260, acyl-UDP-N-acetylglucosamine O-acyltransferase: ChIP-seq (seedling)
- AT4G28330, pyrroline-5-carboxylate reductase: ChIP-seq (seedling)
- AT4G28440, Nucleic acid-binding, OB-fold-like protein: ChIP-seq (seedling)
- ABCB24 (AT4G28620), ABC transporter of the mitochondrion 2: ChIP-seq (seedling)
- ckl4 (AT4G28860), casein kinase I-like 4: ChIP-seq (seedling)
- AT4G29000, Tesmin/TSO1-like CXC domain-containing protein: ChIP-seq (seedling)
- HXK1 (AT4G29130), hexokinase 1: ChIP-seq (seedling)
- AT4G29520, nucleophosmin: ChIP-seq (seedling)
- AT4G29530, Pyridoxal phosphate phosphatase-related protein: ChIP-seq (seedling)
- MTO2 (AT4G29840), Pyridoxal-5'-phosphate-dependent enzyme family protein: ChIP-seq (seedling)
- BRS1 (AT4G30610), alpha/beta-Hydrolases superfamily protein: ChIP-seq (seedling)
- AT4G31330, transmembrane protein, putative (Protein of unknown function, DUF599): ChIP-seq (seedling)
- CYP83B1 (AT4G31500), cytochrome P450, family 83, subfamily B, polypeptide 1: ChIP-seq (seedling)
- AT4G31740, Sec1/munc18-like (SM) proteins superfamily: ChIP-seq (seedling)
- AT4G32480, sugar phosphate exchanger, putative (DUF506): ChIP-seq (seedling)
- ADR1-L1 (AT4G33300), ADR1-like 1: ChIP-seq (seedling)
- AT4G33666, uncharacterized protein: ChIP-seq (seedling)
- AT4G33940, RING/U-box superfamily protein: ChIP-seq (seedling)
- AT4G34180, Cyclase family protein: ChIP-seq (seedling)
- AT4G34950, Major facilitator superfamily protein: ChIP-seq (seedling)
- LTO1 (AT4G35760), NAD(P)H dehydrogenase (quinone)s: ChIP-seq (seedling)
- AT4G35820, 2-oxoglutarate (2OG) and Fe(II)-dependent oxygenase superfamily protein: ChIP-seq (seedling)
- AT4G35985, Senescence/dehydration-associated protein-like protein: ChIP-seq (seedling)
- AT4G35987, S-adenosyl-L-methionine-dependent methyltransferases superfamily protein: ChIP-seq (seedling)
- AT4G36210, transmembrane/coiled-coil protein (DUF726): ChIP-seq (seedling)
- GATA7 (AT4G36240), GATA transcription factor 7: ChIP-seq (seedling)
- ALDH3F1 (AT4G36250), aldehyde dehydrogenase 3F1: ChIP-seq (seedling)
- APP1 (AT4G36760), aminopeptidase P1: ChIP-seq (seedling)
- BEH2 (AT4G36780), BES1/BZR1 homolog 2: ChIP-seq (seedling)
- SPT (AT4G36930), basic helix-loop-helix (bHLH) DNA-binding superfamily protein: ChIP-seq (seedling)
- PLP4 (AT4G37050), PATATIN-like protein 4: ChIP-seq (seedling)
- AT4G37240, HTH-type transcriptional regulator: ChIP-seq (seedling)
- CYP81D3 (AT4G37340), cytochrome P450, family 81, subfamily D, polypeptide 3: ChIP-seq (seedling)
- ACA2 (AT4G37640), calcium ATPase 2: ChIP-seq (seedling)
- AT4G38330, hemolysin-III integral membrane-like protein: ChIP-seq (seedling)
- LAZ1 (AT4G38360), organic solute transporter ostalpha protein (DUF300): ChIP-seq (seedling)
- FBA2 (AT4G38970), fructose-bisphosphate aldolase 2: ChIP-seq (seedling)
- BZS1 (AT4G39070), B-box zinc finger family protein: ChIP-seq (seedling)
- AT4G39130, Dehydrin family protein: ChIP-seq (seedling)
- AT4G39230, NmrA-like negative transcriptional regulator family protein: ChIP-seq (seedling)
- CCR1 (AT4G39260), cinnamoyl coa reductase 1: ChIP-seq (seedling)
- AT4G39530, Tetratricopeptide repeat (TPR)-like superfamily protein: ChIP-seq (seedling)
- AT4G39670, Glycolipid transfer protein (GLTP) family protein: ChIP-seq (seedling)
- AT4G39955, alpha/beta-Hydrolases superfamily protein: ChIP-seq (seedling)
- BRCA2B (AT5G01630), BRCA2-like B: ChIP-seq (seedling)
- AT5G01760, ENTH/VHS/GAT family protein: ChIP-seq (seedling)
- MIR2111b (AT5G02035), ncRNA: ChIP-seq (seedling)
- AT5G02050, Mitochondrial glycoprotein family protein: ChIP-seq (seedling)
- Fes1C (AT5G02150): ChIP-seq (seedling)
- PCS1 (AT5G02190), Eukaryotic aspartyl protease family protein: ChIP-seq (seedling)
- AT5G02220, cyclin-dependent kinase inhibitor: ChIP-seq (seedling)
- Hsp70-2 (AT5G02490), Heat shock protein 70 (Hsp 70) family protein: ChIP-seq (seedling)
- SGR9 (AT5G02750), RING/U-box superfamily protein: ChIP-seq (seedling)
- IMPA-9 (AT5G03070), importin alpha isoform 9: ChIP-seq (seedling)
- AT5G03350, Legume lectin family protein: ChIP-seq (seedling)
- AT5G03360, cysteine/histidine-rich C1 domain protein: ChIP-seq (seedling)
- NCS1 (AT5G03555), permease, cytosine/purines, uracil, thiamine, allantoin family protein: ChIP-seq (seedling)
- AT5G03660, transcriptional activator (DUF662): ChIP-seq (seedling)
- PTL (AT5G03680), Duplicated homeodomain-like superfamily protein: ChIP-seq (seedling)
- AT5G04270, DHHC-type zinc finger family protein: ChIP-seq (seedling)
- NAC2 (AT5G04410), NAC domain containing protein 2: ChIP-seq (seedling)
- AT5G04500, glycosyltransferase family protein 47: ChIP-seq (seedling)
- AT5G05200, Protein kinase superfamily protein: ChIP-seq (seedling)
- AT5G05210, Surfeit locus protein 6: ChIP-seq (seedling)
- AT5G05230, RING/U-box superfamily protein: ChIP-seq (seedling)
- CHIL (AT5G05270), Chalcone-flavanone isomerase family protein: ChIP-seq (seedling)
- AT5G05330, HMG-box (high mobility group) DNA-binding family protein: ChIP-seq (seedling)
- AT5G05370, Cytochrome b-c1 complex, subunit 8 protein: ChIP-seq (seedling)
- PRA1.B3 (AT5G05380), prenylated RAB acceptor 1.B3: ChIP-seq (seedling)
- AT5G05830, RING/FYVE/PHD zinc finger superfamily protein: ChIP-seq (seedling)
- AT5G06280, uncharacterized protein: ChIP-seq (seedling)
- 2-Cys Prx B (AT5G06290), 2-cysteine peroxiredoxin B: ChIP-seq (seedling)
- NHL3 (AT5G06320), NDR1/HIN1-like 3: ChIP-seq (seedling)
- AT5G06400, Pentatricopeptide repeat (PPR) superfamily protein: ChIP-seq (seedling)
- AT5G06800, myb-like HTH transcriptional regulator family protein: ChIP-seq (seedling)
- AT5G07730, uncharacterized protein: ChIP-seq (seedling)
- FTRA2 (AT5G08410), ferredoxin/thioredoxin reductase subunit A (variable subunit) 2: ChIP-seq (seedling)
- AT5G08450, zinc finger CCCH domain protein: ChIP-seq (seedling)
- AT5G08460, GDSL-like Lipase/Acylhydrolase superfamily protein: ChIP-seq (seedling)
- AT5G08580, Calcium-binding EF hand family protein: ChIP-seq (seedling)
- AT5G09430, alpha/beta-Hydrolases superfamily protein: ChIP-seq (seedling)
- EXL4 (AT5G09440), EXORDIUM like 4: ChIP-seq (seedling)
- AT5G09620, Octicosapeptide/Phox/Bem1p family protein: ChIP-seq (seedling)
- AT5G09880, Splicing factor, CC1-like protein: ChIP-seq (seedling)
- AT5G09995, uncharacterized protein: ChIP-seq (seedling)
- FD4 (AT5G10000), ferredoxin 4: ChIP-seq (seedling)
- FLC (AT5G10140), K-box region and MADS-box transcription factor family protein: ChIP-seq (seedling)
- ASP3 (AT5G11520), aspartate aminotransferase 3: ChIP-seq (seedling)
- AT5G11550, ARM repeat superfamily protein: ChIP-seq (seedling)
- EMB3135 (AT5G11890), harpin-induced protein: ChIP-seq (seedling)
- CYS1 (AT5G12140), cystatin-1: ChIP-seq (seedling)
- ABCG6 (AT5G13580), ABC-2 type transporter family protein: ChIP-seq (seedling)
- AT5G14480, beta-1,4-N-acetylglucosaminyltransferase family protein: ChIP-seq (seedling)
- AT5G15120, 2-aminoethanethiol dioxygenase, putative (DUF1637): ChIP-seq (seedling)
- HB30 (AT5G15210), homeobox protein 30: ChIP-seq (seedling)
- AT5G15802, chaperone: ChIP-seq (seedling)
- AT5G15810, tRNA (guanine(26)-N(2))-dimethyltransferase: ChIP-seq (seedling)
- AT5G15910, NAD(P)-binding Rossmann-fold superfamily protein: ChIP-seq (seedling)
- AT5G16090, RAD23 UV excision repair family protein: ChIP-seq (seedling)
- AT5G16410, HXXXD-type acyl-transferase family protein: ChIP-seq (seedling)
- TOZ (AT5G16750), Transducin family protein / WD-40 repeat family protein: ChIP-seq (seedling)
- ITPK1 (AT5G16760), Inositol 1,3,4-trisphosphate 5/6-kinase family protein: ChIP-seq (seedling)
- AT5G16810, Protein kinase superfamily protein: ChIP-seq (seedling)
- HSF3 (AT5G16820), heat shock factor 3: ChIP-seq (seedling)
- AT5G17160, aspartic/glutamic acid-rich protein: ChIP-seq (seedling)
- AT5G17190, B-cell receptor-associated-like protein: ChIP-seq (seedling)
- AT5G17650, glycine/proline-rich protein: ChIP-seq (seedling)
- AT5G18320, ARM repeat superfamily protein: ChIP-seq (seedling)
- AT5G19120, Eukaryotic aspartyl protease family protein: ChIP-seq (seedling)
- AT5G19440, NAD(P)-binding Rossmann-fold superfamily protein: ChIP-seq (seedling)
- STT3A (AT5G19690), staurosporin and temperature sensitive 3-like A: ChIP-seq (seedling)
- AT5G19740, Peptidase M28 family protein: ChIP-seq (seedling)
- RAN-1 (AT5G20010), RAS-related nuclear protein-1: ChIP-seq (seedling)
- TPR7 (AT5G21990), Tetratricopeptide repeat (TPR)-like superfamily protein: ChIP-seq (seedling)
- RER1 (AT5G22790), reticulata-related 1: ChIP-seq (seedling)
- HCF136 (AT5G23120), photosystem II stability/assembly factor, chloroplast (HCF136): ChIP-seq (seedling)
- AT5G23330, Nucleotidylyl transferase superfamily protein: ChIP-seq (seedling)
- AT5G23340, RNI-like superfamily protein: ChIP-seq (seedling)
- HMGB6 (AT5G23420), high-mobility group box 6: ChIP-seq (seedling)
- AT5G23610, DYAD protein: ChIP-seq (seedling)
- AT5G23820, MD-2-related lipid recognition domain-containing protein: ChIP-seq (seedling)
- SQP2 (AT5G24140), squalene monooxygenase 2: ChIP-seq (seedling)
- BGLU32 (AT5G24550), beta glucosidase 32: ChIP-seq (seedling)
- AT5G24600, TRP-like ion channel protein (Protein of unknown function, DUF599): ChIP-seq (seedling)
- CYP714A1 (AT5G24910), cytochrome P450, family 714, subfamily A, polypeptide 1: ChIP-seq (seedling)
- AT5G25920, uncharacterized protein: ChIP-seq (seedling)
- AT5G25990, core-2/I-branching beta-1,6-N-acetylglucosaminyltransferase family protein: ChIP-seq (seedling)
- MSS1 (AT5G26340), Major facilitator superfamily protein: ChIP-seq (seedling)
- AT5G26600, Pyridoxal phosphate (PLP)-dependent transferases superfamily protein: ChIP-seq (seedling)
- SYP41 (AT5G26980), syntaxin of plants 41: ChIP-seq (seedling)
- DEG14 (AT5G27660), Trypsin family protein with PDZ domain-containing protein: ChIP-seq (seedling)
- HTA7 (AT5G27670), histone H2A 7: ChIP-seq (seedling)
- AT5G27730, heparan-alpha-glucosaminide N-acetyltransferase-like protein (DUF1624): ChIP-seq (seedling)
- BZO2H3 (AT5G28770), bZIP transcription factor family protein: ChIP-seq (seedling)
- AT5G36925, uncharacterized protein: ChIP-seq (seedling)
- AT5G37010, rho GTPase-activating protein: ChIP-seq (seedling)
- AT5G38240, Protein kinase family protein: ChIP-seq (seedling)
- EDL2 (AT5G39360), EID1-like 2: ChIP-seq (seedling)
- DAU2 (AT5G39650), transmembrane protein, putative (DUF679): ChIP-seq (seedling)
- AIG2L (AT5G39720), avirulence induced protein 2 like protein: ChIP-seq (seedling)
- HB23 (AT5G39760), homeobox protein 23: ChIP-seq (seedling)
- AT5G40690, histone-lysine N-methyltransferase trithorax-like protein: ChIP-seq (seedling)
- BSK8 (AT5G41260), kinase with tetratricopeptide repeat domain-containing protein: ChIP-seq (seedling)
- BG_PPAP (AT5G42100), beta-1,3-glucanase: ChIP-seq (seedling)
- AT5G42510, Disease resistance-responsive (dirigent-like protein) family protein: ChIP-seq (seedling)
- AT5G43030, Cysteine/Histidine-rich C1 domain family protein: ChIP-seq (seedling)
- ZF3 (AT5G43170), zinc-finger protein 3: ChIP-seq (seedling)
- AT5G43260, chaperone protein dnaJ-like protein: ChIP-seq (seedling)
- AT5G43403, ncRNA: ChIP-seq (seedling)
- PnsB5 (AT5G43750), NAD(P)H dehydrogenase 18: ChIP-seq (seedling)
- ABCI21 (AT5G44110), P-loop containing nucleoside triphosphate hydrolases superfamily protein: ChIP-seq (seedling)
- CYP707A3 (AT5G45340), cytochrome P450, family 707, subfamily A, polypeptide 3: ChIP-seq (seedling)
- TIP2;3 (AT5G47450), tonoplast intrinsic protein 2;3: ChIP-seq (seedling)
- NUDT2 (AT5G47650), nudix hydrolase homolog 2: ChIP-seq (seedling)
- PGLP2 (AT5G47760), 2-phosphoglycolate phosphatase 2: ChIP-seq (seedling)
- ATGLR1.2 (AT5G48400), Glutamate receptor family protein: ChIP-seq (seedling)
- AT5G48657, defense protein-like protein: ChIP-seq (seedling)
- AT5G49525, uncharacterized protein: ChIP-seq (seedling)
- AT5G49555, FAD/NAD(P)-binding oxidoreductase family protein: ChIP-seq (seedling)
- AT5G49560, Putative methyltransferase family protein: ChIP-seq (seedling)
- AT5G50361, uncharacterized protein: ChIP-seq (seedling)
- AT5G50900, ARM repeat superfamily protein: ChIP-seq (seedling)
- FUM2 (AT5G50950), FUMARASE 2: ChIP-seq (seedling)
- AT5G51160, Ankyrin repeat family protein: ChIP-seq (seedling)
- AT5G51190, Integrase-type DNA-binding superfamily protein: ChIP-seq (seedling)
- AT5G51620, Uncharacterized protein family (UPF0172): ChIP-seq (seedling)
- AHG1 (AT5G51760), Protein phosphatase 2C family protein: ChIP-seq (seedling)
- AT5G52660, Homeodomain-like superfamily protein: ChIP-seq (seedling)
- MIR870 (AT5G52797), ncRNA: ChIP-seq (seedling)
- AT5G52950, LIM domain protein: ChIP-seq (seedling)
- AGP22 (AT5G53250), arabinogalactan protein 22: ChIP-seq (seedling)
- AT5G53830, VQ motif-containing protein: ChIP-seq (seedling)
- AT5G53840, F-box/RNI-like/FBD-like domains-containing protein: ChIP-seq (seedling)
- AT5G54050, Cysteine/Histidine-rich C1 domain family protein: ChIP-seq (seedling)
- U3D (AT5G54075), ncRNA: ChIP-seq (seedling)
- OMT1 (AT5G54160), O-methyltransferase 1: ChIP-seq (seedling)
- GPT1 (AT5G54800), glucose 6-phosphate/phosphate translocator 1: ChIP-seq (seedling)
- AT5G54860, Major facilitator superfamily protein: ChIP-seq (seedling)
- AT5G55040, DNA-binding bromodomain-containing protein: ChIP-seq (seedling)
- IAMT1 (AT5G55250), IAA carboxylmethyltransferase 1: ChIP-seq (seedling)
- FLA1 (AT5G55730), FASCICLIN-like arabinogalactan 1: ChIP-seq (seedling)
- AT5G55950, Nucleotide/sugar transporter family protein: ChIP-seq (seedling)
- AT5G56100, glycine-rich protein / oleosin: ChIP-seq (seedling)
- PRA1.G2 (AT5G56230), prenylated RAB acceptor 1.G2: ChIP-seq (seedling)
- NDL1 (AT5G56750), N-MYC downregulated-like 1: ChIP-seq (seedling)
- AT5G57580, Calmodulin-binding protein: ChIP-seq (seedling)
- COL5 (AT5G57660), CONSTANS-like 5: ChIP-seq (seedling)
- AT5G57760, uncharacterized protein: ChIP-seq (seedling)
- AT5G57815, Cytochrome c oxidase, subunit Vib family protein: ChIP-seq (seedling)
- AT5G57830, zein-binding protein (Protein of unknown function, DUF593): ChIP-seq (seedling)
- TIL (AT5G58070), temperature-induced lipocalin: ChIP-seq (seedling)
- EXO70B1 (AT5G58430), exocyst subunit exo70 family protein B1: ChIP-seq (seedling)
- ATL63 (AT5G58580), TOXICOS EN LEVADURA 63: ChIP-seq (seedling)
- PMR5 (AT5G58600), Pmr5/Cas1p GDSL/SGNH-like acyl-esterase family protein (DUF828): ChIP-seq (seedling)
- PLC1 (AT5G58670), phospholipase C1: ChIP-seq (seedling)
- Mik (AT5G58730), pfkB-like carbohydrate kinase family protein: ChIP-seq (seedling)
- ftsh9 (AT5G58870), FTSH protease 9: ChIP-seq (seedling)
- HAI1 (AT5G59220), PP2C protein (Clade A protein phosphatases type 2C): ChIP-seq (seedling)
- UGT76E2 (AT5G59590), UDP-glucosyl transferase 76E2: ChIP-seq (seedling)
- EXO70H7 (AT5G59730), exocyst subunit exo70 family protein H7: ChIP-seq (seedling)
- MYB59 (AT5G59780), myb domain protein 59: ChIP-seq (seedling)
- AT5G59900, Pentatricopeptide repeat (PPR) superfamily protein: ChIP-seq (seedling)
- HTB4 (AT5G59910), Histone superfamily protein: ChIP-seq (seedling)
- TET4 (AT5G60220), tetraspanin4: ChIP-seq (seedling)
- AT5G60460, Preprotein translocase Sec, Sec61-beta subunit protein: ChIP-seq (seedling)
- OBP4 (AT5G60850), OBF binding protein 4: ChIP-seq (seedling)

Regulator gene: AT1G49720, abscisic acid responsive element-binding factor 1
